A biochemical reaction

## Equation
3beta-Hydroxy-4beta,14alpha-dimethyl-9beta,19-cyclo-5alpha-ergost-24(24(1))-en-4alpha-carboxylate + NAD+ <=> Cycloeucalenone + NADH + CO2 + H+

## Compounds
* NAD+ (C00003, C21H28N7O14P2)
* NADH (C00004, C21H29N7O14P2)
* CO2 (C00011, CO2)
* H+ (C00080, H)
* 3beta-Hydroxy-4beta,14alpha-dimethyl-9beta,19-cyclo-5alpha-ergost-24(24(1))-en-4alpha-carboxylate (C22116, C31H50O3)
* Cycloeucalenone (C22121, C30H48O)

## Substrate-product pairs
* 3beta-Hydroxy-4beta,14alpha-dimethyl-9beta,19-cyclo-5alpha-ergost-24(24(1))-en-4alpha-carboxylate / Cycloeucalenone (RC01163)

## Pathways
* Steroid biosynthesis (map00100)
* Metabolic pathways (map01100)
* Biosynthesis of secondary metabolites (map01110)

## Modules
* Phytosterol biosynthesis, squalene 2,3-epoxide => campesterol/sitosterol (M00917)

The reaction described above: 3beta-hydroxy-4beta,14alpha-dimethyl-9beta,19-cyclo-5alpha-ergost-24(24(1))-en-4alpha-carboxylate:NAD+ 3-oxidoreductase (decarboxylating)
KEGG reaction R12371

## Enzymes
* plant 3beta-hydroxysteroid-4alpha-carboxylate 3-dehydrogenase (decarboxylating) (EC 1.1.1.418)

## Orthologs
* plant 3beta-hydroxysteroid-4alpha-carboxylate 3-dehydrogenase (K23558): Arabidopsis 3BETAHSD/D1, 3BETAHSD/D2, AT2G43420
